Ortholog: transcription elongation factor SPT4
KEGG ortholog K15171
Symbol: SUPT4H1, SPT4

Pathways:
- Viral life cycle - HIV-1 (map03250)

Functional classification:
- KEGG Orthology (KO) > Brite Hierarchies > Protein families: genetic information processing > Transcription machinery
- KEGG Orthology (KO) > Brite Hierarchies > Protein families: genetic information processing > Messenger RNA biogenesis
- Transcription machinery > Eukaryotic type > RNA polymerase II system > Other transcription-related factors > Transcription elongation factors
- Transcription machinery > Eukaryotic type > RNA polymerase I system > Other transcription-related factors > Transcription elongation factors
- Messenger RNA biogenesis > Eukaryotic type > mRNA processing factors > 3' end processing > DRB sensitivity inducing factor (DSIF) complex

Genes in model organisms:
- Homo sapiens (human): SUPT4H1
- Mus musculus (house mouse): Supt4b, Supt4a
- Drosophila melanogaster (fruit fly): spt4
- Caenorhabditis elegans (nematode): spt-4
- Saccharomyces cerevisiae (budding yeast): SPT4
- Arabidopsis thaliana (thale cress): AT5G08565, SPT42
- Rattus norvegicus (rat): Supt4h1
- Danio rerio (zebrafish): supt4h1
- Schizosaccharomyces pombe (fission yeast): spt4
- Oryza sativa japonica (Japanese rice): 4343956

References:
- Wada T et al. DSIF, a novel transcription elongation factor that regulates RNA polymerase II processivity, is composed of human Spt4 and Spt5 homologs. Genes Dev 12:343-56 (1998) PMID:9450929
- Rondon AG et al. Molecular evidence for a positive role of Spt4 in transcription elongation. EMBO J 22:612-20 (2003) doi:10.1093/emboj/cdg047
- Hirtreiter A et al. Spt4/5 stimulates transcription elongation through the RNA polymerase clamp coiled-coil motif. Nucleic Acids Res 38:4040-51 (2010) doi:10.1093/nar/gkq135
